Gluconeogenesis in Trichormus variabilis (strain ATCC 29413 / PCC 7937) (Anabaena variabilis)

Class: Carbohydrate biosynthesis

Member: Glyceraldehyde-3-phosphate dehydrogenase 3, gene gap3 (Ava_3715), UniProt P34918, EC 1.2.1.12
  D-glyceraldehyde 3-phosphate + phosphate + NAD(+) = (2R)-3-phospho-glyceroyl phosphate + NADH + H(+) [RHEA:10300]
  Location: Cytoplasm
  Function: Catalyzes the oxidative phosphorylation of glyceraldehyde 3-phosphate (G3P) to 1,3-bisphosphoglycerate (BPG) using the cofactor NAD. The first reaction step involves the formation of a hemiacetal intermediate between G3P and a cysteine residue, and this hemiacetal intermediate is then oxidized to a thioester, with concomitant reduction of NAD to NADH. The reduced NADH is then exchanged with the second NAD, and the thioester is attacked by a nucleophilic inorganic phosphate to produce BPG.
  Evidence for the pathway: curator inference (PMID:11327708)
Member: Glucose-6-phosphate isomerase, gene pgi (Ava_3708), UniProt Q3M6S3, EC 5.3.1.9
  alpha-D-glucose 6-phosphate = beta-D-fructose 6-phosphate [RHEA:11816]
  Location: Cytoplasm
  Function: Catalyzes the reversible isomerization of glucose-6-phosphate to fructose-6-phosphate.
  Evidence for the pathway: by sequence model
Member: Triosephosphate isomerase, gene tpiA (Ava_3290), UniProt Q3M7Y8, EC 5.3.1.1
  D-glyceraldehyde 3-phosphate = dihydroxyacetone phosphate [RHEA:18585]
  Location: Cytoplasm
  Evidence for the pathway: by sequence model
